RHEA:18289: D(-)-tartrate dehydratase

Enzyme classification: EC 4.2.1.81, D(-)-tartrate dehydratase
Equation: (S,S)-tartrate = oxaloacetate + H2O
Left side:
- (S,S)-tartrate [D-tartrate(2−)]: CHEBI:30927; formula C4H4O6, charge -2; SMILES O=C([O-])[C@@H](O)[C@H](O)C(=O)[O-]
Right side:
- oxaloacetate [oxaloacetate(2−)]: CHEBI:16452; formula C4H2O5, charge -2; SMILES O=C([O-])CC(=O)C(=O)[O-]
- H2O [water]: CHEBI:15377; formula H2O, charge 0; SMILES O
Reaction SMILES (left to right): O=C([O-])[C@@H](O)[C@H](O)C(=O)[O-]>>O=C([O-])CC(=O)C(=O)[O-].[H]O[H]
Status: approved, chemically balanced.
Gene Ontology function: GO:0047808 D(-)-tartrate dehydratase activity
Cross-references: EcoCyc D--TARTRATE-DEHYDRATASE-RXN; MetaCyc D--TARTRATE-DEHYDRATASE-RXN; KEGG R00340

Enzymes curated in Swiss-Prot (2 proteins, 2 organisms):
- Bradyrhizobium diazoefficiens (strain JCM 10833 / BCRC 13528 / IAM 13628 / NBRC 14792 / USDA 110): tarD, D(-)-tartrate dehydratase (Q89FH0; experimental; PMID:17144653)
- Escherichia coli (strain K12): fumB, Fumarate hydratase class I, anaerobic (P14407; experimental; PMID:23405168)

Literature: PMID:7107563, PMID:6978882, PMID:17144653, PMID:23405168
